Pathway figure: Role of adiponectin in VSMC
Paper: Tissue-specific role and associated downstream signaling pathways of adiponectin. Bipradas Roy, et al. Cell Biosci. 2021;11:77. PMC8073961, Fig. 2
Possible Homo sapiens genes, matched automatically to the figure's text: IRS1, RHOA, MFN2

Caption: Role of adiponectin in VSMC. Adiponectin enhances apoptosis and inhibits the proliferation of VSMCs through AdipoR1/dipoR2-mediated activation of MFN2-Ras-Raf-Erk1/2 signaling pathway in pathological condition. Adiponectin-induced activation of AMPK attenuates mTORC1-S6K1-mediated inhibition of insulin signaling and subsequently increases protein synthesis and attenuates FoxO4-mediated inhibition of VSMC proliferation in atherosclerosis. Adiponectin-induced production of endothelial NO also diffuses into the VSMCs and subsequently inhibits the activation of RhoA protein, an upstream factor that induces VSMC hypertrophy through ROCK-Cofilin-mediated increase in F-actin/G-actin ratios following the formation of ROS
